KATNA1: pathway-derived functional interactions
Reactome functional interaction network. Organism: Homo sapiens.

- KATNA1 is functionally linked, without direction, to [same complex, shared input] DYNC1H1, DYNLT1, NDEL1, PAFAH1B1.